Leucine-responsive regulatory protein (lrp, b0889, UniProt P0ACJ0)

Organism: Escherichia coli K-12 MG1655
General function: transcription, DNA-templated
Specific function: Mediates a global response to leucine. Exogenous leucine affects the expression of a number of different operons; lrp mediates this effect for at least some of these operons. For example it is regulator of the branched-chain amino acid transport genes.

Pathways
Operon: acetolactate synthase III activation (PW001881); Operon: acetolactate synthase III inactivation (PW001882)

Gene Ontology
Function: identical protein binding; intracellular; leucine biosynthetic process; regulation of transcription, DNA-templated; response to leucine; sequence-specific DNA binding; sequence-specific DNA binding transcription factor activity; transcription, DNA-templated